Thermodynamics of the reactions of glucoside 3-dehydrogenase (EC 1.1.99.13), NIST TECRDB

lactose(aq) + 2 cytochrome c(aq) = 3-oxolactose(aq) + 2 reduced cytochrome c(aq)
  Van Beeumen J.; DeLey J.; Eur. J. Biochem; 6 331 (1968). Method: spectrophotometry. Buffer: citrate-phosphate (0.1 mol dm-3).
  - K' 6.3, T 298.15 K, pH 5.92, rating C